Limd1 (MGI:MGI:1352502)
Organism: Mus musculus
Type: Gene Ontology causal activity model

Annotated activities:
- Limd1 acts causally upstream of or within P-body assembly [sequence orthology: GO_REF:0000008]
- Limd1 acts causally upstream of or within miRNA-mediated post-transcriptional gene silencing [sequence orthology: GO_REF:0000008]
Other statements:
- Limd1 (located in P-body) [sequence orthology: GO_REF:0000008]
- Limd1 (part of RISC complex) [sequence orthology: GO_REF:0000008]